A scheme for DMF induced SOCS3/JAK1/STAT3 signaling pathway in HCC cells
Dimethyl fumarate suppresses hepatocellular carcinoma progression via activating SOCS3/JAK1/STAT3 signaling pathway. Hua Liu, et al. Am J Transl Res. 2019;11(8):4713-4725. PMC6731444, Figure 8

Text mining of the figure suggests these Homo sapiens genes: SOCS3, JAK1, STAT3, NDUFA13, VEGFA, ATG5
